2-deoxy-D-ribose 1-phosphate degradation in Aquifex aeolicus (strain VF5)

Class: Carbohydrate degradation

Sub-pathway: D-glyceraldehyde 3-phosphate and acetaldehyde from 2-deoxy-alpha-D-ribose 1-phosphate
Step 2 of 2: Deoxyribose-phosphate aldolase, gene deoC (aq_148), UniProt O66540, EC 4.1.2.4
  2-deoxy-D-ribose 5-phosphate = D-glyceraldehyde 3-phosphate + acetaldehyde [RHEA:12821]
  Location: Cytoplasm
  Evidence for the pathway: by sequence model
